Organism: Drosophila melanogaster
Source: DroID transcription factor to gene interactions

Targets from REDfly-18-JAN-11 (1):
abd-A

Targets from modENCODE-24-JAN-11 (386):
CG5916, CG2059, CG18132, ref(2)P, pnr, drongo, fwd, mir-34, gish, sro, CG14915, CG3638, CG1513, CG31141, dunk, Mdr49, orion, Tollo, sisA, CG34117, Acat1, Vha100-2, kis, CG31710, Z600,
gdl-ORF39, CG14111, Pdha, CG11018, elav, CG30015, Ance, Gyc76C, CG10035, byn, kel, p38c, CG15118, gprs, FBgn0037636, wap, CG42748, Pepck2, dlt, Xrp1, CycB, Tm1, lap, FBgn0005630, vnd,
CG16815, slgA, Hibch, ftz, Btk, CG7884, MFS14, rib, dia, Tim17b2, spi, S, CG13334, scw, RpLP0-like, Dpm2, CG7841, ND-MNLL, tal-3A, CG13465, tld, Edg78E, fax, CycA, Rab10,
Dad1, CG14492, amos, bin3, toc, CG34214, sim, l(1)sc, CG1316, bard, Dhc62B, CG2017, cad, CG13921, Lgr1, Cyp1, ato, numb, CG12730, FBgn0019886, CG6398, CG17068, CG34224, CG31635, sesB,
CG12581, CG13711, CheA84a, eIF3f2, Or85f, Roe1, CG44838, mir-9a, Nin, blw, Nt5a, FBgn0036546, CG2201, tup, Karybeta3, yata, Rab5, Tomosyn, P5CDh1, robo2, gdl, Ufm1, PNUTS, Ugt36A1, CG12054,
FBgn0050007, CG15480, sick, mir-9b, sta, SdhAL, CG13454, Doc2, CG31522, Nepl7, Ctr9, Sry-alpha, ago, CG18540, SmydA-3, Lamtor2, tll, CG16717, FBgn0000409, CG7271, CG11601, Smg5, pnut, grh, Brd,
CG2162, tou, alpha-Spec, Tom, PIG-C, Ptr, fs(1)h, Ptp4E, Svil, mRpS24, E2f1, CG12541, bnk, sba, CG33262, CG13716, shn, mas, slp1, IFT46, CG16813, CG1958, gd, colt, Mppe,
gt, CG14926, fry, CG13712, CG2211, CG14506, CG34452, kuk, kdn, grnd, pdm2, CG12863, Rhau, CG4702, Alh, BNIP3, Gp150, Fer1HCH, RalGPS, cnn, CG32369, olf413, pbl, CycK, Corp,
kmr, Atg4b, Mic26-27, CycE, Usp2, lobo, Lk6, Cdc37, mRpL32, GalT1, Ir68a, srw, RasGAP1, CG13384, Ir60b, siz, CG13427, CG14339, Scr, CadN, blot, Hipk, Pino, CG13216, CG13713,
milt, PolrMT, CG8960, stck, Dph1, Hdc, Mabi, sprt, Sema2a, CG31606, fra, mir-10, nullo, comm2, phtm, Sp1, hb, CG11357, sky, atos, CG17141, RhoGEF3, CG16974, CG13653, Fer2LCH,
hydra, Nek2, Act5C, bbg, CG5191, CG11583, wake, mir-277, veil, su(sable), zen2, Nhe2, Skp2, Ref2, CG42637, tmod, ASPP, RpS30, D2hgdh, zfh1, rt, ebd2, pds5, Trf4-1, CG6885,
ph-p, tal-AA, mir-9c, CG7139, indra, chn, mute, bou, CG12986, Vps8, CG14427, BtbVII, CG12016, CG8112, HmgD, tal-1A, CG30403, Fur2, CG11498, p115, PsGEF, mir-ban, PMCA, uzip, CG11050,
cas, btsz, halo, jing, 14-3-3zeta, Elba2, spo, Notum, scyl, Nrt, hts, CG13217, CG30120, mir-315, insv, FBgn0262735, Echs1, wntD, CG8773, CG1677, bnb, sc, BobA, sfl, tsg,
Slimp, CG1440, luna, tutl, tal-2A, CG5194, ATPsyngamma, zen, Hsc70-4, corto, Tab2, CG8034, Ect3, psq, hyx, dan, Npc1a, Sgsh, CG9168, Axud1, Edem2, twi, porin, slam, Ac3,
spri, CG1324, qless, SNCF, uif, hth, CG43736, CtBP, Coq7, lncRNA:CR30055, heph, CG6574, Ppa, Hmbs, HINT1, CG15382, Apc2, pcs, CG32037, Rad23, CG15876, opa, mir-14, seq, smo,
GstD11, CycT, Pcyt1, wech, CREG, CG9427, ATPsynC, cic, lost, stet, FBgn0001981

Targets from modENCODE-24-JAN-11,REDfly-18-JAN-11 (3):
- eve (even skipped)
- kni (knirps)
- Kr (Kruppel)

Transcription factor: gt (giant)
